Candidate Homo sapiens genes, from OCR of the figure and alias matching: APC, CD40, CD80, CD86, CD4, CD28, C3, BCL2, FAS

Caption: Schematic depiction of how complement modulates T-cell immunity. Cognate T-cell–APC interactions result in the upregulation and release of alternative pathway complement components by both partners and in the downregulation of (a) cell-surface DAF, which permits local complement activation resulting in the production of (b) C3a and C5a. These split products bind to their G-protein-coupled receptors expressed on T cells, signaling through PI3Kγ and AKT to induce proliferation and inhibit apoptosis, while simultaneously activating APCs to upregulate B7 and innate cytokine (for example, IL-12) production. APC, antigen presenting cell; DAF, decay-accelerating factor; IL-12, interleukin-12; PI3Kγ, phosphoinositide 3 -kinase-γ.Reproduced with permission from: Vieyra MB and Heeger PS; Novel aspects of complement in kidney injury; Kidney Int. 2010 Mar;77(6):495–9. Epub 2009 Dec 16.
Paper: Complement regulation of T cell alloimmunity. Hugo Raedler, et al. Curr Opin Organ Transplant. ;16(1):54-60. PMC3151543, F2
Pathway figure: Schematic depiction of how complement modulates T-cell immunity
